Organism: Homo sapiens

Receptors in cell-cell communication lists:
AR (Androgen receptor): listed by MetaLinksDB; metabolite binding; score 973; metabolite activation
ESR1 (Estrogen receptor): listed by MetaLinksDB; metabolite binding; score 800; metabolite inhibition
NR3C1 (Glucocorticoid receptor): listed by MetaLinksDB; metabolite binding; score 800; metabolite inhibition

Ligand: Fluoxymesterone